Caption: The schematic diagram of possible molecular mechanism of chaetocin-induced cytotoxicity in GC
Paper: ROS-mediated inactivation of the PI3K/AKT pathway is involved in the antigastric cancer effects of thioredoxin reductase-1 inhibitor chaetocin. Chuangyu Wen, et al. Cell Death Dis. 2019 Nov;10(11):809. PMC6813365, F8
Pathway figure: The schematic diagram of possible molecular mechanism of chaetocin-induced cytotoxicity in GC
